Isoc2b (MGI:MGI:1914691)
Organism: Mus musculus
Type: Gene Ontology causal activity model

Annotated activities:
- Isoc2b has no recorded molecular function [GO_REF:0000015]
Other statements:
- Isoc2b (located in mitochondrion (part of brain)) [PMID 14651853]
- Isoc2b (located in mitochondrion (part of heart)) [PMID 14651853]
- Isoc2b (located in mitochondrion (part of liver)) [PMID 14651853]
- Isoc2b (located in mitochondrion (part of metanephros)) [PMID 14651853]
- Isoc2b (located in mitochondrion) [PMID 18614015]